# prephytoene diphosphate:geranylgeranyl-diphosphate geranylgeranyltransferase
KEGG reaction R07270

[Equation]
Prephytoene diphosphate <=> all-trans-Phytoene + Diphosphate

[Compounds]
- Diphosphate (C00013, H4P2O7)
- Prephytoene diphosphate (C03427, C40H68O7P2)
- all-trans-Phytoene (C05413, C40H64)

[Substrate-product pairs]
- Prephytoene diphosphate / all-trans-Phytoene (RC01101)

[Pathways]
- Carotenoid biosynthesis (map00906)
- Biosynthesis of secondary metabolites (map01110)

[Enzymes]
- 15-cis-phytoene synthase (EC 2.5.1.32)

[Orthologs]
- 15-cis-phytoene synthase (crtB, K02291): Arabidopsis PSY
- 15-cis-phytoene synthase / lycopene beta-cyclase (AL2, K17841)

[Comment]
- see R07916
